SBML model, repository ICB-DCM/solverstudy: calzone1

Organism: Drosophila melanogaster

Compartments: cytoplasm (size 1) GO:0005737; nuclei (size 1) GO:0005634

Species
- FZYa: in nuclei; initial 0; UniProt Q24044; InterPro IPR000002
- IEa_1: in nuclei; initial 0
- MPFc: in cytoplasm; initial 1; UniProt P23572 Cdk1; UniProt P20439 CycB; GO:0031387
- MPFn: in nuclei; initial 0; UniProt P20439 CycB; UniProt P23572 Cdk1; GO:0031387
- N: in nuclei; initial 1
- StgPc: in cytoplasm; initial 0.8; UniProt P20483 stg
- StgPn: in nuclei; initial 0; UniProt P20483 stg; InterPro IPR000751
- Stgc: in cytoplasm; initial 0; UniProt P20483 stg
- Stgm: in cytoplasm; initial 1; CHEBI:33699
- Stgn: in nuclei; initial 0; UniProt P20483 stg; InterPro IPR000751
- Wee1Pc: in cytoplasm; initial 0.8; fixed; UniProt P54350 Wee1; UniProt P30291 WEE1. Wee1Pc has been defined as boundarycondition, only change with the assignment rule.
- Wee1Pn: in nuclei; initial 0; UniProt P54350 Wee1; UniProt P30291 WEE1
- Wee1c: in cytoplasm; initial 0; UniProt P54350 Wee1; UniProt P30291 WEE1
- Wee1n: in nuclei; initial 0; UniProt P54350 Wee1; UniProt P30291 WEE1
- Xm: in cytoplasm; initial 0; CHEBI:33699
- Xp: in cytoplasm; initial 0
- preMPFc: in cytoplasm; initial 0; GO:0031387
- preMPFn: in nuclei; initial 0; GO:0031387

Reactions
1. Nuclei: (nothing) => N
   rate = 0
2. Synthesis of MPFc: (nothing) => MPFc
   rate = ksc * cytoplasm
3. mRNA of Stg: Stgm => (nothing)
   modifier: Xp (raises the rate)
   rate = nuclei * (kdmp * Stgm / (Jm + Stgm) + kdm * Xp * Stgm)
4. Synthesis of Stg: (nothing) => Stgc
   modifier: Stgm
   rate = cytoplasm * ksstg * Stgm
5. activation of Stgc: Stgc => StgPc
   modifier: MPFc (raises the rate)
   rate = cytoplasm * (kastgp + kastg * MPFc) * Stgc / (Jastg + Stgc)
6. inactivation of Stgc: StgPc => Stgc
   rate = cytoplasm * kistg * StgPc / (Jistg + StgPc)
7. degradation of Stgc: Stgc => (nothing)
   rate = cytoplasm * kdstg * Stgc
8. degradation of active Stgc: StgPc => (nothing)
   rate = cytoplasm * kdstg * StgPc
9. export of MPF from cytoplasm: MPFc => (nothing)
   modifier: N (raises the rate)
   rate = cytoplasm * kt * MPFc * E_1 * N / (1 - N * E_1)
10. Activation of MPFc: preMPFc => MPFc
   modifier: StgPc (raises the rate)
   rate = cytoplasm * (kstgp + kstg * StgPc) * preMPFc
11. export of preMPF from cytoplasm: preMPFc => (nothing)
   modifier: N (raises the rate)
   rate = cytoplasm * kt * preMPFc * E_1 * N / (1 - N * E_1)
12. export of Wee1P from nucleus: Wee1Pn => (nothing)
   rate = nuclei * koutw_1 * Wee1Pn
13. export of Wee1P from cytoplasm: Wee1Pc => (nothing)
   modifier: N
   rate = cytoplasm * kinw_1 * Wee1Pc * E_1 * N / (1 - N * E_1)
14. export of Wee1 from nucleus: Wee1n => (nothing)
   rate = nuclei * koutw_1 * Wee1n
15. export of Wee1c from cytoplasm: Wee1c => (nothing)
   modifier: N (raises the rate)
   rate = cytoplasm * kinw_1 * Wee1c * E_1 * N / (1 - N * E_1)
16. export of StgP from nucleus: StgPn => (nothing)
   rate = nuclei * kouts_1 * StgPn
17. export of StgP from cytoplasm: StgPc => (nothing)
   modifier: N (raises the rate)
   rate = cytoplasm * kins_1 * StgPc * E_1 * N / (1 - N * E_1)
18. export of Stg from nucleus: Stgn => (nothing)
   rate = nuclei * kouts_1 * Stgn
19. export of Stg from cytoplasm: Stgc => (nothing)
   modifier: N (raises the rate)
   rate = cytoplasm * kins_1 * Stgc * E_1 * N / (1 - N * E_1)
20. activation of MPFn: preMPFn => MPFn
   modifier: StgPn (raises the rate)
   rate = nuclei * (kstgp + kstg * StgPn) * preMPFn
21. Inactivation of MPFc: MPFc => preMPFc
   modifier: Wee1c (raises the rate)
   rate = cytoplasm * (kweep + kwee * Wee1c) * MPFc
22. inactivation of MPFn: MPFn => preMPFn
   modifier: Wee1n (raises the rate)
   rate = nuclei * (kweep + kwee * Wee1n) * MPFn
23. degradation of preMPFn: preMPFn => (nothing)
   modifier: FZYa (raises the rate)
   rate = nuclei * (kdnp + kdn * FZYa) * preMPFn
24. degradation of MPFn: MPFn => (nothing)
   modifier: FZYa (raises the rate)
   rate = nuclei * (kdnp + kdn * FZYa) * MPFn
25. activation of intermediary enzyme: IEa_1 => (nothing)
   rate = nuclei * kiie * IEa_1 / (Jiie + IEa_1)
26. inactivation of intermediary enzyme: (nothing) => IEa_1
   modifier: MPFn
   rate = nuclei * kaie * (1 - IEa_1) * MPFn / (Jaie + 1 - IEa_1)
27. activation of FZY: (nothing) => FZYa
   modifier: IEa_1
   rate = nuclei * kafzy * IEa_1 * (1 - FZYa) / (Jafzy + 1 - FZYa)
28. inactivation of FZY: FZYa => (nothing)
   rate = nuclei * kifzy * FZYa / (Jifzy + FZYa)
29. inactivation of Wee1n: Wee1n => Wee1Pn
   modifier: MPFn (raises the rate)
   rate = nuclei * (kiweep + kiwee * MPFn) * Wee1n / (Jiwee + Wee1n)
30. activation of Wee1n: Wee1Pn => Wee1n
   rate = nuclei * kawee * Wee1Pn / (Jawee + Wee1Pn)
31. activation of StgPn: Stgn => StgPn
   modifier: MPFn (raises the rate)
   rate = nuclei * (kastgp + kastg * MPFn) * Stgn / (Jastg + Stgn)
32. inactivation of StgPn: StgPn => Stgn
   rate = nuclei * kistg * StgPn / (Jistg + StgPn)
33. degradation of Stgn: Stgn => (nothing)
   rate = nuclei * kdstg * Stgn
34. degradation of StgPn: StgPn => (nothing)
   rate = nuclei * kdstg * StgPn
35. Degradation of cyclin: preMPFc => (nothing)
   rate = cytoplasm * kdc * preMPFc
36. degradation of cyclin: MPFc => (nothing)
   rate = cytoplasm * kdc * MPFc
37. Inactivation of Wee1c: Wee1c => Wee1Pc
   modifier: MPFc (raises the rate)
   rate = cytoplasm * (kiweep + kiwee * MPFc) * Wee1c / (Jiwee + Wee1c)
38. Activation of Wee1c: Wee1Pc => Wee1c
   modifier: Wee1Pc
   rate = cytoplasm * kawee * Wee1Pc / (Jawee + Wee1Pc)
39. import of MPF into nucleus: (nothing) => MPFn
   modifier: MPFc (raises the rate)
   rate = cytoplasm * kt * MPFc
40. import of preMPF into nucleus: (nothing) => preMPFn
   modifier: preMPFc (raises the rate)
   rate = cytoplasm * kt * preMPFc
41. import of  Wee1P into cytoplasm: (nothing) => Wee1Pc
   modifiers: Wee1Pn (raises the rate), N (raises the rate)
   rate = nuclei * koutw_1 * Wee1Pn * N * E_1 / (1 - N * E_1)
42. import of Wee1P into nucleus: (nothing) => Wee1Pn
   modifier: Wee1Pc (raises the rate)
   rate = cytoplasm * kinw_1 * Wee1Pc
43. import of Wee1 into cytoplasm: (nothing) => Wee1c
   modifiers: Wee1n (raises the rate), N (raises the rate)
   rate = nuclei * koutw_1 * Wee1n * N * E_1 / (1 - N * E_1)
44. import of Wee1 into nucleus: (nothing) => Wee1n
   modifier: Wee1c (raises the rate)
   rate = cytoplasm * kinw_1 * Wee1c
45. import of StgP into cytoplasm: (nothing) => StgPc
   modifiers: StgPn (raises the rate), N (raises the rate)
   rate = nuclei * kouts_1 * StgPn * E_1 * N / (1 - N * E_1)
46. import of StgP into nucleus: (nothing) => StgPn
   modifier: StgPc (raises the rate)
   rate = cytoplasm * kins_1 * StgPc
47. import of Stg into cytoplasm: (nothing) => Stgc
   modifiers: Stgn (raises the rate), N (raises the rate)
   rate = nuclei * kouts_1 * Stgn * E_1 * N / (1 - N * E_1)
48. import of Stg into nucleus: (nothing) => Stgn
   modifier: Stgc (raises the rate)
   rate = cytoplasm * kins_1 * Stgc
49. Zygotic mRNA: (nothing) => Xm
   modifier: N (raises the rate)
   rate = nuclei * ksxm_1 * N
50. Zygotic proteins: (nothing) => Xp
   modifier: Xm (raises the rate)
   rate = cytoplasm * ksxp_1 * Xm
51. export of MPF from nucleus: MPFn => (nothing)
   rate = nuclei * kout_1 * MPFn
52. export of preMPFn from nucleus: preMPFn => (nothing)
   rate = nuclei * kout_1 * preMPFn
53. import of MPF into cytoplasm: (nothing) => MPFc
   modifiers: N, MPFn
   rate = nuclei * kout_1 * MPFn * E_1 * N / (1 - N * E_1)
54. import of preMPF into cytoplasm: (nothing) => preMPFc
   modifiers: preMPFn, N
   rate = nuclei * kout_1 * preMPFn * N * E_1 / (1 - N * E_1)

Rules and equations
- Wee1Pc = (Wee1T - N * E_1 * (Wee1n + Wee1Pn)) / (1 - N * E_1) - Wee1c
- StgPT = (1 - N * E_1) * StgPc + N * E_1 * StgPn
- CycBT = (1 - N * E_1) * (MPFc + preMPFc) + N * E_1 * (MPFn + preMPFn)

Parameters
E_1 (E) = 7e-05; Jafzy = 0.01; Jaie = 0.01; Jastg = 0.05; Jawee = 0.05; Jifzy = 0.01; Jiie = 0.01; Jistg = 0.05; Jiwee = 0.05; Jm = 0.05; StringT = 0.8; Wee1T = 0.8
factor_1 (factor) = 1.95; kafzy = 1; kaie = 1; kastg (kastgpp) = 1; kastgp = 0; kawee = 0.3; kdc (kdcp) = 0.01; kdm (kdmpp) = 0.2; kdmp = 0.002; kdn (kdnpp) = 1.5; kdnp = 0.01; kdstg = 0
kez_1 (kez) = 0.5; kifzy = 0.2; kiie = 0.4; kins_1 (kins) = 0.08; kinw_1 (kinw) = 0.04; kistg = 0.3; kiwee (kiweepp) = 1; kiweep = 0.01; kout_1 (kout) = 0; kouts_1 (kouts) = 0.02; koutw_1 (koutw) = 0.01; ksc = 0.01
ksstg = 0; kstg (kstgpp) = 2; kstgp = 0.2; ksxm_1 (ksxm) = 0.0005; ksxp_1 (ksxp) = 0.001; kt (kin) = 0.15; kwee (kweepp) = 1; kweep = 0.005

Events
- : when FZYa >= kez_1, set MPFc = MPFc * (1 - N * E_1) / (1 - 1.95 * N * E_1), StgPn = StgPn / 1.95, Stgc = Stgc * (1 - N * E_1) / (1 - 1.95 * N * E_1), StgPc = StgPc * (1 - N * E_1) / (1 - 1.95 * N * E_1), Stgn = Stgn / 1.95, Wee1c = Wee1c * (1 - N * E_1) / (1 - 1.95 * N * E_1), Wee1Pn = Wee1Pn / 1.95, Wee1n = Wee1n / 1.95, preMPFn = preMPFn / 1.95, MPFn = MPFn / 1.95, N = factor_1 * N